UFD1
Type: protein
Organism: Homo sapiens
Identifier: Q92890
Protein name: Ubiquitin recognition factor in ER-associated degradation protein 1

Curated causal relations that act on it:
- NPLOC4 (Nuclear protein localization protein 4 homolog) up-regulates the activity of UFD1 by binding.
  Evidence (PMID 20442859; Homo sapiens): These findings ascribe specific functions to each of the components of the VCP-UFD1L-NPL4 complex in Vpu-mediated CD4 degradation: VCP energizes the process through ATP binding and hydrolysis, UFD1L binds ubiquitinated CD4 through recognition of K48 Ub chains, and NPL4 stabilizes UFD1L. VCP is thus likely to provide the energy required for extraction of CD4 from membranes.
- VCP (Transitional endoplasmic reticulum ATPase) up-regulates the activity of UFD1 by binding.
  Evidence (PMID 20442859; Homo sapiens): These findings ascribe specific functions to each of the components of the VCP-UFD1L-NPL4 complex in Vpu-mediated CD4 degradation: VCP energizes the process through ATP binding and hydrolysis, UFD1L binds ubiquitinated CD4 through recognition of K48 Ub chains, and NPL4 stabilizes UFD1L. VCP is thus likely to provide the energy required for extraction of CD4 from membranes.